# 50S ribosomal protein L7 / L12 (rplL, PA4271)

Organism: Pseudomonas aeruginosa PAO1
Location: Cytoplasmic
General function: cellular protein metabolic process, translation
Specific function: structural constituent of ribosome

## Gene Ontology
Component: intracellular; ribosome
Function: structural constituent of ribosome
Process: cellular protein metabolic process; translation